Coiled-coil domain containing 42 (Ccdc42) is necessary for proper sperm development and male fertility in the mouse
Organism: Mus musculus
Type: Gene Ontology causal activity model

Annotated activities:
- Ccdc42 acts causally upstream of or within cilium assembly (occurs in sperm flagellum; occurs in spermatid) [PMID 26945718]
- Ccdc42 acts causally upstream of or within acrosome assembly (occurs in spermatid) [PMID 26945718]
- Ccdc42 acts causally upstream of or within centrosome cycle (occurs in spermatid) [PMID 26945718]
Other statements:
- Ccdc42 (located in ciliary base) [PMID 26945718]